Pathway figure: General overview of the process of cell death in SMA
Paper: Phosphatase and tensin homologue: a therapeutic target for SMA. Vinay K Godena, et al. Signal Transduct Target Ther. 2017;2:17038. PMC5661640, Figure 4
Automatic matches of the figure's words to Homo sapiens gene names (unchecked): BAD, PTEN, MTOR

Caption: General overview of the process of cell death in SMA. The activation of intrinsic and extrinsic apoptotic pathways up on stimulation. The intrinsic pathway in mitochondria activates cell death via caspase 8 and caspase 3. In extrinsic pathway the activation of caspases is due to different signalling molecules such as increased calcium, reactive oxygen species and excitotoxicity. PTEN depletion activates PIP3/AKT signaling pathway that blocks the caspase mediated apoptosis pathway.
